hypothetical protein (PA1346)

Organism: Pseudomonas aeruginosa PAO1
Location: Cytoplasmic
Specific function: carboxy-lyase activity, pyridoxal phosphate binding, catalytic activity